Drug group: Antifolate, antiprotozoal
KEGG drug group DG01932
Also called: Dihydrofolate reductase inhibitor, antiprotozoal

## Class
* Antiparasitic

## Members
* Proguanil
* D08428  Proguanil (INN)
* D02487  Proguanil hydrochloride (JAN/USP)
* D02387  Cycloguanil pamoate (USAN); Cycloguanil embonate (INN)
* D00488  Pyrimethamine (JAN/USP/INN)  <US>
* D03771  Diaveridine (USAN/INN)
